Organism: Homo sapiens
Source: PhosphoSitePlus regulatory sites

Modified sites with a known effect (2):
- T5 phosphorylation: ___MRKEtPPPLVPP | process: carcinogenesis, altered | note: in CCND1 T286A mutant | PMID 20951943
- S264 phosphorylation: CVTGLVFsPHSVPFL | process: carcinogenesis, altered | note: in CCND1 T286A mutant | PMID 20951943

Protein: WDR77 (WD repeat domain 77)
Protein type: Adaptor/scaffold; Nuclear receptor co-regulator; Transcription, coactivator/corepressor
UniProt: Q9BQA1
